2-Acyl-sn-glycero-3-phosphoglycerol hexadecanoyl (cpd15346) in ModelSEED biochemistry

formula C22H44O9P, charge -1, mass 483.0

BiGG 2agpg160

Formed in:
- 2-Acyl-sn-glycero-3-phosphoglycerol hexadecanoyl [outside] <=> 2-Acyl-sn-glycero-3-phosphoglycerol hexadecanoyl [inside] (rxn07956)
- applipoprotein + Phosphatidylglycerol dihexadecanoyl <=> H+ + Lipoprotein + 2-Acyl-sn-glycero-3-phosphoglycerol hexadecanoyl (rxn08120)
- H2O + Phosphatidylglycerol dihexadecanoyl <=> H+ + Palmitate + 2-Acyl-sn-glycero-3-phosphoglycerol hexadecanoyl (rxn09140, EC 3.1.1.32)
Consumed in:
- ATP + Palmitate + 2-Acyl-sn-glycero-3-phosphoglycerol hexadecanoyl <=> PPi + AMP + Phosphatidylglycerol dihexadecanoyl (rxn07963, EC 2.3.1.40)
- 2-Acyl-sn-glycero-3-phosphoglycerol hexadecanoyl + Phosphatidylglycerol dihexadecanoyl <=> Glycerophosphoglycerol + acyl phosphatidylglycerol hexadecanoyl (rxn08834)
- H2O + 2-Acyl-sn-glycero-3-phosphoglycerol hexadecanoyl <=> H+ + Palmitate + Glycerophosphoglycerol (rxn08848, EC 3.1.1.5)